Organism: Vibrio cholerae

Sub-pathway: GDP-L-fucose from GDP-alpha-D-mannose
Step 1 of 2: GDP-mannose 4,6-dehydratase, gene gmd, UniProt Q56598, EC 4.2.1.47
  GDP-alpha-D-mannose = GDP-4-dehydro-alpha-D-rhamnose + H2O [RHEA:23820]
  Cofactors: NADP(+)
  Function: Catalyzes the conversion of GDP-D-mannose to GDP-4-dehydro-6-deoxy-D-mannose.

Pathway: GDP-L-fucose biosynthesis via de novo pathway (nucleotide-sugar biosynthesis) in Vibrio cholerae.
